Curated chemical-gene interactions, Comparative Toxicogenomics Database
Organism: Homo sapiens

Effects on cell and tissue processes:
- the compound affects regulation of cellular metabolic process, in Hep G2 Cells (PMID 28965233)

Compound: fluoroglycofen-ethyl (MeSH C576700)
